Ortholog: toluene monooxygenase system ferredoxin subunit
KEGG ortholog K15762
Symbol: tmoC, tbuB, touC

[Reactions catalysed]
  Benzyl alcohol + 2 Oxidized ferredoxin + H2O <=> Toluene + Oxygen + 2 Reduced ferredoxin + 2 H+ (R02550)
  Toluene + Oxygen + NADPH + H+ <=> 3-Cresol + NADP+ + H2O (R03562)
  Toluene + NADH + H+ + Oxygen <=> 4-Cresol + NAD+ + H2O (R05666)
  Methanesulfonic acid + NADH + H+ + Oxygen <=> Formaldehyde + NAD+ + Sulfite + H2O (R09513)

[Pathways]
  Toluene degradation (map00623)
  Sulfur metabolism (map00920)
  Metabolic pathways (map01100)
  Microbial metabolism in diverse environments (map01120)
  Degradation of aromatic compounds (map01220)

[Modules]
  Toluene degradation, toluene => benzoate (M00538)

[References]
  Yen KM et al. Cloning and characterization of a Pseudomonas mendocina KR1 gene cluster encoding toluene-4-monooxygenase. J Bacteriol 173:5315-27 (1991) PMID:1885512
  Yen KM and Karl MR. Identification of a new gene, tmoF, in the Pseudomonas mendocina KR1 gene cluster encoding toluene-4-monooxygenase. J Bacteriol 174:7253-61 (1992) PMID:1429451
